LCE1A
Organism: Homo sapiens
Identifier: Q5T7P2
Protein name: Late cornified envelope protein 1A

Regulation collected from pathway and interaction resources:
- Binding partners, no direction known: KRTAP4-12 [HuRI, IntAct; PMID 32296183]; KRTAP9-8 [HuRI, IntAct; PMID 32296183]

Intercellular roles and location: intracellular